Candidate Homo sapiens genes, from OCR of the figure and alias matching: WDTC1, METTL2B, MET

Caption: Superpathway of methionine and SAM biosynthesis, with known transcriptional regulatory constraints indicated. Many genes involved in methionine biosynthesis and active, ATP-dependent uptake are part of the MetJ regulon and are thus subject to strong negative regulation (repression) by the eponymous ligand-responsive transcription factor MetJ (red) in presence of its cognate ligand SAM. Furthermore, the endogenous transcriptional activator of methionine synthase known as MetR (green) is repressed by MetJ:SAM, further attenuating methionine and SAM accumulation through de-activation of a critical node in the methionine biosynthetic pathway
Paper: CRISPRi-mediated metabolic engineering of E. coli for O-methylated anthocyanin production. Brady F. Cress, et al. Microb Cell Fact. 2017;16:10. PMC5240198, F4
Pathway figure: Superpathway of methionine and SAM biosynthesis, with known transcriptional regulatory constraints indicated
